An enzyme class
Reactions measured:
- ATP + 2 CTP + tRNA precursor <-> 3 Diphosphate + tRNA with a 3' CCA end

EC 2.7.7.72, CCA tRNA nucleotidyltransferase (SABIO-RK enzyme)
Other names: transfer ribonucleate cytidylyltransferase; CTP,CTP,ATP:tRNA cytidylyl,cytidylyl,adenylyltransferase; CCA-adding enzyme, tRNA adenylyltransferase, tRNA cytidylyltransferase, tRNA CCA-pyrophosphorylase; tRNA-nucleotidyltransferase; transfer-RNA nucleotidyltransferase; transfer ribonucleic acid nucleotidyl transferase; CTP(ATP):tRNA nucleotidyltransferase; transfer ribonucleate adenylyltransferase; transfer ribonucleate adenyltransferase; transfer RNA adenylyltransferase; transfer ribonucleate nucleotidyltransferase; ATP (CTP):tRNA nucleotidyltransferase; ribonucleic cytidylic cytidylic adenylic pyrophosphorylase; transfer ribonucleic adenylyl (cytidylyl) transferase; transfer ribonucleic-terminal trinucleotide nucleotidyltransferase; ribonucleic cytidylyltransferase; -C-C-A pyrophosphorylase; tRNA cytidylyltransferase; ATP(CTP)-tRNA nucleotidyltransferase; tRNA adenylyl(cytidylyl)transferase; CTP:tRNA cytidylyltransferase
Class: Transferases > Transferring phosphorous-containing groups > Nucleotidyltransferases